Pathway: heme O biosynthesis
Organism: Synechococcus sp. (strain JA-2-3B'a(2-13)) (Cyanobacteria bacterium Yellowstone B-Prime)

Class: Porphyrin-containing compound metabolism

Sub-pathway: heme O from protoheme
Step 1 of 1: Protoheme IX farnesyltransferase, gene ctaB (CYB_0660), UniProt Q2JNL3, EC 2.5.1.141
  heme b + (2E,6E)-farnesyl diphosphate + H2O = Fe(II)-heme o + diphosphate [RHEA:28070]
  Location: Cell inner membrane; Multi-pass membrane protein
  Function: Converts heme B (protoheme IX) to heme O by substitution of the vinyl group on carbon 2 of heme B porphyrin ring with a hydroxyethyl farnesyl side group.
  Evidence for the pathway: by sequence model
